(S)-2-methylscoulerine (cpd34490) in ModelSEED biochemistry

formula C20H23NO4, charge 0, mass 341.406; SMILES COc1cc2c(cc1OC)[C@@H]1Cc3ccc(OC)c(O)c3CN1CC2; InChIKey DKBYSDUFSXFXMP-INIZCTEOSA-N

Synonyms: (S)-tetrahydropalmatrubine

MetaCyc CPD-20734

Formed in:
- S-Adenosyl-L-methionine + (S)-Scoulerine <=> S-Adenosyl-homocysteine + H+ + (S)-2-methylscoulerine (rxn41001)
Consumed in:
- O2 + Reduced flavin + (S)-2-methylscoulerine <=> 2 H2O + H+ + Flavin + dihydroberbine (rxn57312)